Relations of Homo sapiens RTL3 in Comparative Toxicogenomics Database, through Pathway Commons

RTL3 is affected by (-)-epigallocatechin 3-gallate [PMID 22079256]; 17beta-estradiol [PMID 22574217]; S-(1,2-dichlorovinyl)-L-cysteine [PMID 35811015]; all-trans-retinoic acid [PMID 17218384]; benzo[a]pyrene [PMID 27901495]; chromium(6+) [PMID 30690063]; lipopolysaccharide [PMID 35811015]; nickel sulfate [PMID 22714537]; potassium chromate [PMID 22079256, 22714537]; valproic acid [PMID 29154799].